Organism: Pseudomonas fluorescens (strain SBW25)

Sub-pathway: malonyl-CoA from acetyl-CoA
Step 1 of 1: Acetyl-coenzyme A carboxylase carboxyl transferase subunit alpha, gene accA (PFLU_1286), UniProt C3K6H2, EC 2.1.3.15
  N(6)-carboxybiotinyl-L-lysyl-[protein] + acetyl-CoA = N(6)-biotinyl-L-lysyl-[protein] + malonyl-CoA [RHEA:54728]
  Location: Cytoplasm
  Function: Component of the acetyl coenzyme A carboxylase (ACC) complex. First, biotin carboxylase catalyzes the carboxylation of biotin on its carrier protein (BCCP) and then the CO(2) group is transferred by the carboxyltransferase to acetyl-CoA to form malonyl-CoA.
  Evidence for the pathway: by sequence model

Pathway: malonyl-CoA biosynthesis (lipid metabolism) in Pseudomonas fluorescens (strain SBW25).
